Aminoacrylate + H2O <=> 3-Oxopropanoate + Ammonia
KEGG reaction R09983

[Equation]
Aminoacrylate + H2O <=> 3-Oxopropanoate + Ammonia

[Compounds]
  H2O (C00001, H2O)
  Ammonia (C00014, NH3)
  3-Oxopropanoate (C00222, C3H4O3)
  Aminoacrylate (C20253, C3H5NO2)

[Substrate-product pairs]
  3-Oxopropanoate / Aminoacrylate (RC02769)

[Pathways]
  Pyrimidine metabolism (map00240)
  Metabolic pathways (map01100)

[Modules]
  Pyrimidine degradation, uracil => 3-hydroxypropanoate (M00939)

[Enzymes]
  (EC 3.5.1.-)

[Orthologs]
  aminoacrylate hydrolase (rutD, K09023): E. coli rutD

[Comment]
  aminoacrylate hydrolase

[Cross-references]
  RHEA: 34950
